Compound: Cyclosulfamuron
KEGG compound C18439

[Properties]
* Formula: C17H19N5O6S
* Exact mass: 421.1056
* Mol weight: 421.43

[Classification]
* Pesticides > Pesticides > Herbicides > Sulfonylurea herbicides

[Cross-references]
* CAS: 136849-15-5
* PubChem: 124489113
* ChEBI: 81747
